MNXR164539: protein geranylgeranyltransferase type II

Reaction: 2 diphosphate + a geranylgeranylated protein that ends with a XCXC sequence = 2 (2E,6E,10E)-geranylgeranyl diphosphate + a protein that ends with an XCXC sequence
Mass and charge balanced.
Compounds:
- diphosphate (MNXM11; chebi:33019), HO7P2, charge -3, SMILES [H]OP(=O)([O-])OP(=O)([O-])[O-]
- a geranylgeranylated protein that ends with a XCXC sequence (MNXM743891; metacycM:Geranylgeranylated-XCXC-proteins), C52H80N5O6S2*4, charge -1, SMILES [*]N[C@@H]([*])C(=O)N[C@@H]([*])C(=O)N[C@@H](CSC/C=C(\C)CC/C=C(\C)CC/C=C(\C)CCC=C(C)C)C(=O)N[C@@H]([*])C(=O)N[C@@H](CSC/C=C(\C)CC/C=C(\C)CC/C=C(\C)CCC=C(C)C)C(=O)[O-]
- (2E,6E,10E)-geranylgeranyl diphosphate (MNXM728266; chebi:58756), C20H33O7P2, charge -3, SMILES CC(C)=CCC/C(C)=C/CC/C(C)=C/CC/C(C)=C/COP(=O)([O-])OP(=O)([O-])[O-]
- a protein that ends with an XCXC sequence (MNXM744075; metacycM:XCXC-proteins), C12H16N5O6S2*4, charge -1, SMILES [*]N[C@@H]([*])C(=O)N[C@@H]([*])C(=O)N[C@@H](CS)C(=O)N[C@@H]([*])C(=O)N[C@@H](CS)C(=O)[O-]
EC numbers: 2.5.1.60 (protein geranylgeranyltransferase type II)

The same reaction in each source database:
- MetaCyc RXN-19996: 2 geranylgeranyl diphosphate + a protein that ends with an XCXC sequence => a geranylgeranylated protein that ends with a XCXC sequence + 2 diphosphate
